Mycoplasma genitalium G37: enzymatic reactions outside pathways, EC 1.8

Source: MgenCyc

Reactions:
- water [c] + L-Methionine [c] + oxidized thioredoxin [c] <=> L-Methionine-S-Sulfoxide [c] + thioredoxin [c] (EC 1.8.4.6; MsrA)
   enzyme: L-methionine-S-sulfoxide reductase, encoded by methionine-S-sulfoxide reductase (MG_408); located in c
- water [c] + L-Methionine [c] + oxidized thioredoxin [c] <=> L-Methionine-R-Sulfoxide [c] + thioredoxin [c] (EC 1.8.4.6; MsrB)
   enzyme: L-methionine-R-sulfoxide reductase, encoded by methionine-R-sulfoxide reductase (MG_448); located in c
